EC 3.4.21.36: pancreatic elastase (BRENDA) (part 1 of 2)

Mallory, P.A.; Travis, J. Human pancreatic enzymes: purification and characterization of a nonelastolytic enzyme, protease E. resembling elastase (1975), Biochemistry, 14, 722-730.
Organisms: Homo sapiens
Source tissue: pancreas
Molecular weight: 30000 Da (gel filtration); 30790 Da (amino acid analysis)
pH stability: 4-8
Stability: dilute solutions, stable

Szilagyi, C.M.; Sarfati, P.; Pradayrol, L.; Morisset, J. Purification, characterization and substrate specificity of rat pancreatic elastase II (1995), Biochim. Biophys. Acta, 1251, 55-65.
Organisms: Rattus norvegicus
Substrates and products: somatostatin 14 + H2O -> ?; succinyl-Ala-Ala-Pro-Met-p-nitroanilide + H2O -> ?
Inhibitors (-): 3,4-dichloroisocoumarin; Soybean trypsin inhibitor
Source tissue: pancreas
Post-translational modification: no modification (no carbohydrate)
Subunits: monomer (1 * 29000, SDS-PAGE)
Molecular weight: 29000 Da (gel filtration)

Powers, J.C.; Gupton, B.F.; Harley, A.D.; Nishino, N.; Whitley, R.J. Specificity of porcine pancreatic elastase, human leukocyte elastase and cathepsin G. Inhibition with peptide chloromethyl ketones (1977), Biochim. Biophys. Acta, 485, 156-166.
Organisms: Sus scrofa
Source tissue: pancreas

Largman, C. Isolation and characterization of rat pancreatic elastase (1983), Biochemistry, 22, 3763-3770.
Organisms: Rattus norvegicus
Substrates and products: succinyl-Ala-Ala-Ala-p-nitroanilide + H2O -> ?; succinyl-Ala-Ala-Pro-Ala-p-nitroanilide + H2O -> ?; succinyl-Ala-Ala-Pro-Ile-p-nitroanilide + H2O -> ?; succinyl-Ala-Ala-Pro-Met-p-nitroanilide + H2O -> ?; succinyl-Ala-Ala-Pro-Phe-p-nitroanilide + H2O -> ?
KM: 0.91 mM for succinyl-Ala-Ala-Pro-Ile-p-nitroanilide; 1.21 mM for succinyl-Ala-Ala-Pro-Phe-p-nitroanilide; 1.42 mM for succinyl-Ala-Ala-Pro-Met-p-nitroanilide
kcat: 0.12 s-1 for succinyl-Ala-Ala-Pro-Met-p-nitroanilide; 1.59 s-1 for succinyl-Ala-Ala-Ala-p-nitroanilide; 4.88 s-1 for succinyl-Ala-Ala-Pro-Ala-p-nitroanilide
Source tissue: pancreas
Subunits: x * 26500, SDS-PAGE
Molecular weight: 26500 Da (x * 26500, SDS-PAGE)

Fujimoto, K.; Ogawa, M.; Saito, N.; Kosaki, G.; Minamiura, N.; Yamamoto, T. A novel method of isolation and some characteristic properties of human pancreatic elastases (1980), Biochim. Biophys. Acta, 612, 262-267.
Organisms: Homo sapiens
Inhibitors (-): phenylmethanesulfonyl fluoride
Source tissue: pancreas
pH optimum: 8.3
pH range: 7.3-9.2 (50% of maximal activity)
Temperature optimum: 37-40 °C (assay at)
Stability: dialysis, unstable; freezing and thawing inactivates

Katagiri, K.; Takeuchi, T.; Taniguchi, K.; Sasaki, M. One step purification procedure of elastase from pancreatic powder by affinity chromatography (1978), Anal. Biochem., 86, 159-165.
Organisms: Sus scrofa
Source tissue: pancreas

Ohlsson, K.; Olsson, A.S. Purification and partial characterization of human pancreatic elastase (1976), Hoppe-Seyler's Z. Physiol. Chem., 357, 1153-1161.
Organisms: Homo sapiens
Substrates and products: tert-butyloxycarbonyl-Ala-p-nitrophenylester + H2O -> ?
KM: 0.513 mM for tert-butyloxycarbonyl-Ala-p-nitrophenylester
Source tissue: pancreas
Post-translational modification: no modification (no carbohydrate)
Subunits: x * 26300, SDS-PAGE
Molecular weight: 26300 Da (x * 26300, SDS-PAGE)
pH optimum: 8.8

Largman, C.; Brodrick, J.W.; Geokas, M.C. Purification and characterization of two human pancreatic elastases (1976), Biochemistry, 15, 2491-2500.
Organisms: Homo sapiens
Protein: elastase 1 and 2
Metals and ions: NaCl (elastase 1: slight inhibition above 150 mM, elastase 2: 25-250 mM, activation)
Inhibitors (-): alpha1-antitrypsin; alpha2-Macroglobulin; NaCl (elastase 1: slight inhibition above 150 mM, elastase 2: 25-250 mM, activation); phenylmethanesulfonyl fluoride
Source tissue: pancreas
Storage: -20°C, pH 6.5, stable for several months

Ardelt, W. Partial purification and properties of porcine pancreatic elastase II (1974), Biochim. Biophys. Acta, 341, 318-326.
Organisms: Sus scrofa
Substrates and products: casein + H2O -> ?; tert-butyloxycarbonyl-Ala-p-nitrophenylester + H2O -> ?
Inhibitors (-): 3-Phenylpropionic acid; diisopropyl fluorophosphate; Pancreatic trypsin inhibitor; tosyl-L-phenylalanyl chloromethylketone
Source tissue: pancreas
Molecular weight: 21900 Da (gel filtration)
pH optimum: 8.7
pH range: 6-9.5

Tsunemi, M.; Matsuura, Y.; Sakakibara, S.; Katsube, Y. Crystal structure of an elastase-specific inhibitor elafin complexed with porcine pancreatic elastase determined at 1.9 A resolution (1996), Biochemistry, 35, 11570-11576.
Organisms: Sus scrofa
Protein: CELA1 (P00772)
Inhibitors (-): elafin
Source tissue: pancreas

Tsunemi, M.; Matsuura, Y.; Sakakibara, S.; Katsube, Y. Crystallization of a complex between an elastase-specific inhibitor elafin and porcine pancreatic elastase (1993), J. Mol. Biol., 232, 310-311.
Organisms: Sus scrofa
Inhibitors (-): elafin
Source tissue: pancreas

Erlendsson, L.S.; Filippsusson, H. Purification and characterization of ovine pancreatic elastase (1998), Comp. Biochem. Physiol. B, 120, 549-557.
Organisms: Ovis aries
Substrates and products: succinyl-Ala-Ala-Ala-p-nitroanilide + H2O -> ?
KM: 0.68 mM for succinyl-Ala-Ala-Ala-p-nitroanilide
Specific activity: 7.21-8.74 µmol/min/mg
Subunits: monomer (1 * 25000, SDS-PAGE)
Molecular weight: 25000 Da (gel filtration)
pH optimum: 8-8.4
pH stability: 4-10

Berglund, G.I.; Smalas, A.O.; Outzen, H.; Willassen, N.P. Purification and characterization of pancreatic elastase from North Atlantic salmon (Salmo salar) (1998), Mol. Mar. Biol. Biotechnol., 7, 105-114.
Organisms: Salmo salar
Protein: north atlantic salmon
Substrates and products: succinyl-Ala-Ala-Ala-p-nitroanilide + H2O -> ?; succinyl-Ala-Ala-Pro-Ala-p-nitroanilide + H2O -> ?; succinyl-Ala-Ala-Pro-Ile-p-nitroanilide + H2O -> ?; succinyl-Ala-Ala-Pro-Leu-p-nitroanilide + H2O -> ?; succinyl-Ala-Ala-Pro-Phe-p-nitroanilide + H2O -> ?; succinyl-Ala-Ala-Pro-Val-p-nitroanilide + H2O -> ?
KM: 0.15 mM for succinyl-Ala-Ala-Pro-Ile-p-nitroanilide; 0.82 mM for succinyl-Ala-Ala-Pro-Val-p-nitroanilide; 0.83 mM for succinyl-Ala-Ala-Pro-Ala-p-nitroanilide; 1.34 mM for succinyl-Ala-Ala-Pro-Leu-p-nitroanilide; 1.47 mM for succinyl-Ala-Ala-Ala-p-nitroanilide
Specific activity: 1.31 µmol/min/mg
Subunits: x * 27000, SDS-PAGE
Molecular weight: 27000 Da (x * 27000, SDS-PAGE)
pH optimum: 8-9.5
pH stability: 4-11

Wendorf, P.; Linder, D.; Sziegoleit, A.; Geyer, R. Carbohydrate structure of human pancreatic elastase 1 (1991), Biochem. J., 278, 505-514.
Organisms: Homo sapiens
Source tissue: pancreas
Post-translational modification: side-chain modification glycoprotein

Smine, A.; Gal, Y.L. Purification and characterization of two pancreatic elastase isoforms from dogfish (Scyliorhinus canicula) (1995), Mol. Mar. Biol. Biotechnol., 4, 295-303.
Organisms: Scyliorhinus canicula
Protein: dogfish
Substrates and products: elastin orcein + H2O -> ?; succinyl-Ala-Ala-Ala-p-nitroanilide + H2O -> ?
Metals and ions: Ca2+ (slightly activates); Mg2+ (slightly activates)
Inhibitors (-): diisopropyl fluorophosphate; Elastinal; phenylmethanesulfonyl fluoride; Soybean trypsin inhibitor; Zn2+
Specific activity: 23 µmol/min/mg (EII); 29 µmol/min/mg (EI)
Purification: two forms: EI and EII

Smine, A.; Guerard, F.; Gal, Y.L. Purification and characterization of pancreatic elastase from tuna (Thunnus albacora) (1993), J. Mar. Biotechnol., 1, 41-46.
Organisms: Thunnus albacora
Protein: tuna
Substrates and products: elastin orcein + H2O -> ?; succinyl-Ala-Ala-Ala-p-nitroanilide + H2O -> ?
Inhibitors (-): diisopropyl fluorophosphate; phenylmethanesulfonyl fluoride
pH optimum: 8.6
Temperature optimum: 45-55 °C
Stability: 20°C, 24 hours

Berglund, G.I.; Willassen, N.P.; Hordvik, A.; Smalas, A.O. Structure of native pancreatic elastase from north atlantic salmon at 1.6 A resolution (1995), Acta Crystallogr. Sect. D, 51, 925-937.
Organisms: Salmo salar

Mattos, C.; Gianmmona, D.A.; Petsko, G.A.; Ringe, D. Structural analysis of the active site of porcine pancreatic elastase based on the X-ray crystal structures of complexes with trifluoroacetyl-dipeptide-anilide inhibitors (1995), Biochemistry, 34, 3193-3203.
Organisms: Sus scrofa
Inhibitors (-): N-(trifluoroacetyl)-Phe-Ala 4-(trifluoromethyl)anilide; N-(trifluoroacetyl)-Val-Ala 4-(trifluoromethyl)anilide
Source tissue: pancreas

Bode, W.; Meyer Jr., E.; Powers, J.C. Human leukocyte and porcine pancreatic elastase: X-ray crystal structures, mechanism, substrate specificity, and mechanism-based inhibitors (1989), Biochemistry, 28, 1951-1963.
Organisms: Sus scrofa
Source tissue: pancreas

Wendorf, P.; Geyer, R.; Sziegoleit, A.; Linder, D. Localization and characterization of the glycosylation site of human pancreatic elastase 1 (1989), FEBS Lett., 249, 275-278.
Organisms: Homo sapiens
Source tissue: pancreas
Post-translational modification: side-chain modification glycoprotein

Gildberg, A.; Overbo, K. Purification and characterization of pancreatic elastase from Atlantic cod (Gadus morhua) (1990), Comp. Biochem. Physiol. B, 97, 775-782.
Organisms: Gadus morhua
Protein: atlantic cod
Substrates and products: casein + H2O -> ?; cod myofibrillar protein + H2O -> ?; elastin orcein + H2O -> ?; Hemoglobin + H2O -> ?; succinyl-Ala-Ala-Ala-p-nitroanilide + H2O -> ?
Inhibitors (-): Elastinal; Soybean trypsin inhibitor
Specific activity: 7 µmol/min/mg
Subunits: x * 28000, SDS-PAGE
Molecular weight: 28000 Da (x * 28000, SDS-PAGE)

Plaskon, R.R.; Kam, C.M.; Burgess, E.M.; Powers, J.C.; Suddath, F.L. Michaelis complexes of porcine pancreatic elastase with 7-[(alkylcarbamoyl)amino]-4-chloro-3-ethoxyisocoumarins: translational sampling of inhibitor position and kinetic measurements (1992), Proteins, 13, 141-151.
Organisms: Sus scrofa
Inhibitors (-): additional information
Source tissue: pancreas

Wurtele, M.; Hahn, M.; Hilpert, K.; Hohne, W. Atomic resolution structure of native porcine pancreatic elastase at 1.1 A (2000), Acta Crystallogr. Sect. D, 56, 520-523.
Organisms: Sus scrofa
Source tissue: pancreas
Crystal structure: atomic resolution structure at 1.1 A

Hilpert, K.; Schneider-Mergener, J.; Ay, J. Crystallization and preliminary X-ray analysis of the complex of porcine pancreatic elastase and a hybrid squash inhibitor (2002), Acta Crystallogr. Sect. D, 58, 672-674.
Organisms: Sus scrofa
Protein: CELA1 (P00772)
Source tissue: pancreas
Crystal structure: crystallization of the complex of the porcine pancreatic elastase and the hybrid inhibitor HEI-TOE I, hanging-drop vapour diffusion method

Ay, J.; Hilpert, K.; Krauss, N.; Schneider-Mergener, J.; Hohne, W. Structure of a hybrid squash inhibitor in complex with porcine pancreatic elastase at 1.8 A resolution (2003), Acta Crystallogr. Sect. D, 59, 247-254.
Organisms: Sus scrofa
Substrates and products: succinyl-Ala-Ala-Ala-4-nitroanilide + H2O -> succinyl-Ala-Ala-Ala + 4-nitroaniline
Inhibitors (-): EETI II (trypsin-specific squash inhibitor from Ecballium elaterium); HEI-TOE I (hybrid inhibitor from Ecballium elaterium and the optimized binding loop of the third domain of turkey ovomucoid inhibitor); OMTKY3 (third Kazal-type domain of ovomucoid inhibitor from turkey egg white); PACTLEYRC; PMTLEYR
Ki: 0.000000024 mM for OMTKY3 (pH 8.5, 25 C); 0.000098 mM for HEI-TOE I (pH 8.5, 25 C); 0.00067 mM for PMTLEYR (pH 8.5, 25 C); 0.017 mM for PACTLEYRC (pH 8.5, 25 C); 0.082 mM for EETI II (pH 8.5, 25 C)
Source tissue: pancreas
Crystal structure: structure of a hybrid squash inhibitor, HEI-TOE I, in complex with porcine pancreatic elastase at 1.8 A resolution
Names used: PPE

Jaspard, E. Role of protein-solvent interactions in refolding. Effects of cosolvent additives on the renaturation of porcine pancreatic elastase at various pHs (2000), Arch. Biochem. Biophys., 375, 220-228.
Organisms: Sus scrofa
Substrates and products: succinyl-Ala-Ala-Ala-4-nitroanilide + H2O -> succinyl-Ala-Ala-Ala + 4-nitroaniline
Source tissue: pancreas
pH optimum: 8.5
pH range: 6.8-10.5 (pH 6.8: about 45% of maximal activity, pH 10.5: about 45% of maximal activity, succinyl-Ala-Ala-Ala-4-nitroanilide)
Stability: when the native structure is achieved, cosolvents increase the stability of the enzyme to the same extent as does the acylation of the active center residue Ser195. Dimethylsulfoxide, glycerol and methanol enhance the stability of the intermediates able to refold into the native form, contrary to acetonitrile
Renaturation: renatured by dilution in the solution of substrate at various pHs under agitation. A lag period is observed before reaching the steady state of the hydrolysis of an amide substrate, and the lag period measured with the refolding enzyme is longer than that measured with the native elastase

Wright, P.A.; Wilmouth, R.C.; Clifton, I.J.; Schofield, C.J. 'pH-jump' crystallographic analyses of gamma-lactam-porcine pancreatic elastase complexes (2000), Biochem. J., 351, 335-340.
Organisms: Sus scrofa
Source tissue: pancreas
Crystal structure: the pH-jump crystallographuic analyses demonstrates that the side chain of His57 can flip between two conformations, the oxxupancy of which depends upon the pH

Kinoshita, T.; Nakanishi, I.; Sato, A.; Tada, T. True interaction mode of porcine pancreatic elastase with FR136706, a potent peptidyl inhibitor (2003), Bioorg. Med. Chem. Lett., 13, 21-24.
Organisms: Sus scrofa
Protein: CELA1 (P00772)
Inhibitors (-): FR136706 (potent inhibitor)
Source tissue: pancreas
Crystal structure: crystal structure of the enzyme complexed with the inhibitor FR136706, solved at 2.2 A resolution
Names used: PPE

Matern, U.; Schleberger, C.; Jelakovic, S.; Weckesser, J.; Schulz, G.E. Binding structure of elastase inhibitor scyptolin A (2003), Chem. Biol., 10, 997-1001.
Organisms: Sus scrofa
Protein: CELA1 (P00772)
Inhibitors (-): scyptolin A (the inhibitor occupies the most prominent subsites S1 through S4 of the elastase and prevents a hydrolytic attack by covering the active center with its rigid ring structure)
Source tissue: pancreas
Crystal structure: hanging drop vapour diffusion method, crystal structure of scyptolin A as bound to pancreatic elastase is solved at 2.8 A resolution

Hilpert, K.; Wessner, H.; Schneider-Mergener, J.; Welfle, K.; Misselwitz, R.; Welfle, H.; Hocke, A.C.; Hippenstiel, S.; Hohne, W. Design and characterization of a hybrid miniprotein that specifically inhibits porcine pancreatic elastase (2003), J. Biol. Chem., 278, 24986-24993.
Organisms: Sus scrofa
Protein: CELA1 (P00772)
Substrates and products: succinyl-Ala-Ala-Phe-4-nitroanilide + H2O -> succinyl-Ala-Ala-Phe + 4-nitroaniline
Inhibitors (-): EETI II (trypsin-specific squash inhibitor from Ecballium elaterium); HEI-TOE I (hybrid inhibitor from Ecballium elaterium and the optimized binding loop of the third domain of turkey ovomucoid inhibitor); HEI-TOE II; HEI-TOE III; MCEI III; OMTKY3 (third Kazal-type domain of ovomucoid inhibitor from turkey egg white); PACTLEYRC; PMTLEYR
Ki: 0.000000024 mM for OMTKY3 (pH 8.5, 25°C); 0.000013 mM for MCEI III (pH 8.5, 25°C); 0.000049 mM for PMTLEYR (pH 5.5, 25°C); 0.000056 mM for HEI-TOE III (pH 8.5, 25°C); 0.00007 mM for HEI-TOE II (pH 8.5, 25°C); 0.000098 mM for HEI-TOE I (pH 8.5, 25°C); 0.00013 mM for HEI-TOE I (pH 6.5, 25°C); 0.00024 mM for HEI-TOE III (pH 5.0, 25°C); 0.00029 mM for HEI-TOE III (pH 7.5, 25°C); 0.00031 mM for HEI-TOE III (pH 6.5, 25°C); 0.00033 mM for HEI-TOE I (pH 5.5, 25°C); 0.00038 mM for HEI-TOE I (pH 7.5, 25°C); 0.00063 mM for PMTLEYR (pH 7.5, 25°C); 0.00067 mM for PMTLEYR (pH 8.5, 25°C); 0.0013 mM for PMTLEYR (pH 6.5, 25°C); 0.17 mM for PACTLEYRC (pH 8.5, 25°C); 0.82 mM for EETI II (pH 8.5, 25°C)
Names used: PPE

Zani, M.L.; Nobar, S.M.; Lacour, S.A.; Lemoine, S.; Boudier, C.; Bieth, J.G.; Moreau, T. Kinetics of the inhibition of neutrophil proteinases by recombinant elafin and pre-elafin (trappin-2) expressed in Pichia pastoris (2004), Eur. J. Biochem., 271, 2370-2378.
Organisms: Homo sapiens
Inhibitors (-): elafin; trappin-2
Ki: 0.00000032 mM for trappin-2 (pancreatic elastase); 0.00000075 mM for elafin (panreatic elastase)

Ito, N.; Iwamori, Y.; Hanaoka, K.; Iwamori, M. Inhibition of pancreatic elastase by sulfated lipids in the intestinal mucosa (1998), J. Biochem., 123, 107-114.
Organisms: Sus scrofa
Substrates and products: casein + H2O -> ?; orcein-elastin + H2O -> ?; t-butyloxycarbonyl-Ala-4-nitrophenol ester + H2O -> t-butyloxycarbonyl-Ala + 4-nitrophenol
Inhibitors (-): 1-O-(3-O-sulfo-beta-D-galactopyranosyl)-ceramide (0.001 mg elastase in 0.01 ml of 50 mM HEPES buffer at pH 7.5 with 0.01 mg inhibitor in 0.01 ml DMSO at 37° for 30 min); Cholesterol sulfate (0.001 mg elastase in 0.09 ml of 50 mM HEPES buffer at pH 7.5 with 0.01 mg inhibitor in 0.01 ml DMSO at 37° for 30 min); not inhibited by dehydroepiandrosterone sulfate, pregnenolone sulfate, cholesterol, oleic acid, triolein, phosphatidylethanolamine, phosphatidylcholine, phosphatidylserine, sphingomyelin, GalCer, LacCer; SDS (0.001 mg elastase in 0.09 ml of 50 mM HEPES buffer at pH 7.5 with 0.01 mg inhibitor in 0.01 ml DMSO at 37° for 30 min)
Source tissue: pancreas

Kinoshita, T.; Yamaguchi, A.; Tada, T. Tris(hydroxymethyl)aminomethane induces conformational change and crystal-packing contraction of porcine pancreatic elastase (2006), Acta Crystallogr. Sect. F, 62, 623-626.
Organisms: Sus scrofa
Protein: CELA1 (P00772)
Crystal structure: crystallization under sulfate-free conditions containing 0.3 M NaCl and 50 mM tris(hydroxymethyl)aminomethane-HCl at pH 7.0. Crystal structure determined at 1.5 A resolution has a unique conformation in four regions which contains loop portions; sitting drop vapour diffusion method with 0.3 M NaCl and 50 mM tris(hydroxymethyl)aminomethane-HCl at pH 7.0
Names used: PPE

Dementiev, A.; Dobo, J.; Gettins, P.G. Active site distortion is sufficient for proteinase inhibition by serpins: structure of the covalent complex of alpha1-proteinase inhibitor with porcine pancreatic elastase (2006), J. Biol. Chem., 281, 3452-3457.
Organisms: Sus scrofa
Protein: CELA1 (P00772)
Substrates and products: succinyl-Ala-Ala-Ala-p-nitroanilide + H2O -> succinyl-Ala-Ala-Ala + p-nitroaniline
Inhibitors (-): Alpha1-proteinase inhibitor; serpin (active site distortion is sufficient for proteinase inhibition by serpins)
Source tissue: pancreas
Crystal structure: hanging-drop vapour diffusion method. X-ray structure of a covalent serpin-proteinase complex, alpha1-proteinase inhibitor with pancreatic elastase; in complex with alpha1-proteinase inhibitor, hanging drop vapour diffusion method with 0.2 M bicine buffer, pH 8.1, 60 mM sodium citrate, and 16-18% polyethyleneglycol 3350
Purification: chromatofocusing and Superdex-75 gel filtration
Names used: PPE

Hilpert, K.; Wessner, H.; Scholz, C.; Scheerer, P.; Volkmer-Engert, R.; Kraubeta, N. Crystallization and preliminary X-ray analysis of complexes of porcine pancreatic elastase with two natural inhibitors (2004), Protein Pept. Lett., 11, 393-399.
Organisms: Sus scrofa
Crystal structure: the squash inhibitor MCE III and the third domain of turkey ovomucoid inhibitor OMTKY3 are crystallized in complexes with porcine pancreatic elastase. Crystals of the complex between MCEI III and pancreatic elastase are grown in citrate buffer with and without ammonium acetate. X-ray diffraction data are collected to 1.9 A resolution at room temperature using synchrotron radiation. The crystals belong to space group P21, with unit-cell parameters a = 49.17 A, beta = 44.59 A, c = 67.08 A, beta = 110-97°. Crystals of the OMTKY3/pancreatic elastase complex are obtained in the presence of ammonium sulfate, MES buffer and polyethylene glycol monomethylether. The crystrals of this complex diffract to 2.1 A resolution and belong to space group I222, with unit-cell parameters a = 84.58, b = 84.61, c = 89.92 A

Tesch, L.D.; Raghavendra, M.P.; Bedsted-Faarvang, T.; Gettins, P.G.; Olson, S.T. Specificity and reactive loop length requirements for crmA inhibition of serine proteases (2005), Protein Sci., 14, 533-542.
Organisms: Sus scrofa
Inhibitors (-): viral serpin crmA (pancreatic elastase is rapidly inhibited by wild-type crmA and reactive loop variant P1 Arg crmAs)

Kinoshita, T.; Tamada, T.; Imai, K.; Kurihara, K.; Ohhara, T.; Tada, T.; Kuroki, R. Crystallization of porcine pancreatic elastase and a preliminary neutron diffraction experiment (2007), Acta Crystallogr. Sect. F, 63, 315-317.
Organisms: Sus scrofa
Protein: CELA1 (P00772)
Inhibitors (-): 4-([(S)-1-[((S)-2-[[(RS)-3,3,3-trifluoro-1-isopropyl-2-oxopropyl]aminocarbonyl]pyrrolidin-1-yl-)carbonyl]-2-methylpropyl]aminocarbonyl)benzoic acid
Crystal structure: in complex with the inhibitor 4-([(S)-1-[((S)-2-[[(RS)-3,3,3-trifluoro-1-isopropyl-2-oxopropyl]aminocarbonyl]pyrrolidin-1-yl-)carbonyl]-2-methylpropyl]aminocarbonyl)benzoic acid, sitting drop vapour diffusion method using 50 mM D-substituted sodium acetate and 0.2-0.3 M sodium sulfate
Names used: PPE

Walkowiak, J.; Wadolowska, L.; Szaflarska-Poplawska, A.; Lisowska, A.; Bugajewska, A.; Przyslawski, J. The elimination of meat from the diet selectively decreases pancreatic elastase secretion (2007), Br. J. Nutr., 98, 154-158.
Organisms: Homo sapiens
Source tissue: feces
Names used: FE1; pancreatic elastase-1

Chen, C.Y.; Tsai, W.L.; Wu, H.C.; Syu, M.J.; Wu, C.C.; Shiesh, S.C. Diagnostic role of biliary pancreatic elastase for cholangiocarcinoma in patients with cholestasis (2008), Clin. Chim. Acta, 390, 82-89.
Organisms: Homo sapiens
Protein: CELA1 (Q9UNI1)
Substrates and products: succinyl-Ala-Ala-Ala-p-nitroanilide + H2O -> succinyl-Ala-Ala-Ala + p-nitroaniline
Source tissue: bile duct
Names used: pancreatic elastase 3B; PE 3B

Naruse, S.; Ishiguro, H.; Ko, S.B.; Yoshikawa, T.; Yamamoto, T.; Yamamoto, A.; Futakuchi, S.; Goto, H.; Saito, Y.; Takahashi, S. Fecal pancreatic elastase: a reproducible marker for severe exocrine pancreatic insufficiency (2006), J. Gastroenterol., 41, 901-908.
Organisms: Homo sapiens
Source tissue: feces
Application: medicine (molecular marker for detecting definite chronic pancreatitis)

Oliveira, T.F.; Mulchande, J.; Moreira, R.; Iley, J.; Archer, M. Crystallization and preliminary diffraction studies of porcine pancreatic elastase in complex with a novel inhibitor (2007), Protein Pept. Lett., 14, 93-95.
Organisms: Sus scrofa
Inhibitors (-): N-benzyl-2-oxo-4-(phenylsulfonyl)azetidine-1-carboxamide (JM54, potent and irreversible inhibitor)
Source tissue: pancreas
Molecular weight: 25900 Da (SDS-PAGE)
Crystal structure: in complex with inhibitor N-benzyl-2-oxo-4-(phenylsulfonyl)azetidine-1-carboxamide, sitting drop vapour diffusion method, in 200 mM sodium sulfate and 100 mM sodium acetate at pH 5.1
Names used: PPE

Benahmed, N.A.; Manene, D.; Barbot, L.; Kapel, N. Fecal pancreatic elastase in infants under 2 years of age (2008), Ann. Biol. Clin. (Paris), 66, 549-552.
Organisms: Homo sapiens
Source tissue: feces

Erickson, J.A.; Aldeen, W.E.; Grenache, D.G.; Ashwood, E.R. Evaluation of a fecal pancreatic elastase-1 enzyme-linked immunosorbent assay: Assessment versus an established assay and implication in classifying pancreatic function (2008), Clin. Chim. Acta, 397, 87-91.
Organisms: Homo sapiens
Substrates and products: succinyl-Ala-Ala-Ala-4-nitroanilide + H2O -> succinyl-Ala-Ala-Ala + 4-nitroaniline
Source tissue: feces
Application: medicine (pancreatic elastase-1 is a potential substitute for fecal fat for evaluating pancreatic function)
Names used: pancreatic elastase-1; PE-1

Nadarajah, D.; Atkinson, M.A.; Huebner, P.; Starcher, B. Enzyme kinetics and characterization of mouse pancreatic elastase (2008), Connect. Tissue Res., 49, 409-415.
Organisms: Mus musculus
Source tissue: pancreas
Molecular weight: 25900 Da (active form, ultracentrifugation)
pH optimum: 8
Purification: ammonium sulfate precipitation and ion exchange chromatography

Suzuki, M.; Betsuyaku, T.; Ito, Y.; Nagai, K.; Odajima, N.; Moriyama, C.; Nasuhara, Y.; Nishimura, M. Curcumin attenuates elastase- and cigarette smoke-induced pulmonary emphysema in mice (2009), Am. J. Physiol. Lung Cell Mol. Physiol., 296, L614-L623.
Organisms: Sus scrofa
Natural substrates and products: Elastin + H2O -> ?
Names used: PPE

Conlon, J.M.; Raza, H.; Coquet, L.; Jouenne, T.; Leprince, J.; Vaudry, H.; King, J.D. Purification of peptides with differential cytolytic activities from the skin secretions of the Central American frog, Lithobates vaillanti (Ranidae) (2009), Comp. Biochem. Physiol. C, 150, 150-154.
Organisms: Sus scrofa
Natural substrates and products: Elastin + H2O -> ?
Substrates and products: succinyl-L-Ala-L-Ala-L-Pro-L-alpha-aminobutyric acid-4-nitroanilide + H2O -> ?
Inhibitors (-): the peptide RC-12 does not inhibit pancreatic elastase at concentrations up to 0.1 mM
Names used: elastase

Tamada, T.; Kinoshita, T.; Kurihara, K.; Adachi, M.; Ohhara, T.; Imai, K.; Kuroki, R.; Tada, T. Combined high-resolution neutron and X-ray analysis of inhibited elastase confirms the active-site oxyanion hole but rules against a low-barrier hydrogen bond (2009), J. Am. Chem. Soc., 131, 11033-11040.
Organisms: Sus scrofa
Protein: CELA1 (P00772)
Inhibitors (-): FR130180 (i.e. 4-([(S)-1-[((S)-2-[[(RS)-3,3,3-trifluoro-1-isopropyl-2-oxopropyl]-aminocarbonyl]pyrrolidin-1yl)carbonyl]-2-methylpropyl]aminocarbonyl) benzoic acid)
Source tissue: pancreas
Crystal structure: PPE in complex with peptidic inhibitor FR130180 to 1.65 A resolution by neutron crystallography and 1.20 A resolution by X-ray crystallography at ambient temperature
Names used: elastase; PPE

Inoue, K.; Koike, E.; Yanagisawa, R.; Takano, H. Extensive analysis of elastase-induced pulmonary emphysema in rats: ALP in the lung, a new biomarker for disease progression? (2010), J. Clin. Biochem. Nutr., 46, 168-176.
Organisms: Sus scrofa
Source tissue: pancreas
Application: medicine (intratracheal administration of two doses of ELT induces a proinflammatory response in the lung that is characterized by significant infiltration of macrophages and an increased level of interleukin-1beta in lung homogenates)
Names used: ELT

Kwan, J.C.; Taori, K.; Paul, V.J.; Luesch, H. Lyngbyastatins 8-10, elastase inhibitors with cyclic depsipeptide scaffolds isolated from the marine cyanobacterium Lyngbya semiplena (2009), Mar. Drugs, 7, 528-538.
Organisms: Sus scrofa
Substrates and products: succinyl-L-Ala-L-Ala-L-Ala-4-nitroanilide + H2O -> ?
Inhibitors (-): lyngbyastatin 10; lyngbyastatin 7; lyngbyastatin 8; lyngbyastatin 9
IC50: 0.0000473 mM for lyngbyastatin 7 (in Tris-HCl (pH 8.0)); 0.00012 mM for lyngbyastatin 10 (in Tris-HCl (pH 8.0)); 0.000123 mM for lyngbyastatin 8 (in Tris-HCl (pH 8.0)); 0.00021 mM for lyngbyastatin 9 (in Tris-HCl (pH 8.0))
Source tissue: pancreas
Names used: elastase

Rietschel, B.; Arrey, T.; Meyer, B.; Bornemann, S.; Schuerken, M.; Karas, M.; Poetsch, A. Elastase digests: New ammunition for shotgun membrane proteomics (2009), Mol. Cell. Proteomics, 8, 1029-1043.
Organisms: Sus scrofa
Protein: CELA1 (P00772)
Source tissue: pancreas
Application: analysis (elastase digests yield a large proportion of transmembrane peptides facilitating membrane protein identification)
Names used: elastase 1

Matthew, S.; Paul, V.J.; Luesch, H. Tiglicamides A-C, cyclodepsipeptides from the marine cyanobacterium Lyngbya confervoides (2009), Phytochemistry, 70, 2058-2063.
Organisms: Sus scrofa
Natural substrates and products: Elastin + H2O -> ?
Substrates and products: succinyl-L-Ala-L-Ala-L-Pro-L-Ile-4-nitroanilide + H2O -> ?
Inhibitors (-): largamide A; largamide A methyl ester (low-micromolar inhibitory activity); largamide B; largamide B methyl ester (low-micromolar inhibitory activity); largamide C; largamide C methyl ester (low-micromolar inhibitory activity); tiglicamide A (moderate inhibition of porcine pancreatic elastase in vitro); tiglicamide B (moderate inhibition of porcine pancreatic elastase in vitro); tiglicamide C (moderate inhibition of porcine pancreatic elastase in vitro)
IC50: 0.00053 mM for largamide B; 0.00115 mM for largamide C; 0.00141 mM for largamide A; 0.00214 mM for tiglicamide A; 0.00216 mM for largamide C methyl ester; 0.00223 mM for largamide B methyl ester; 0.00294 mM for largamide A methyl ester; 0.00699 mM for tiglicamide B; 0.00728 mM for tiglicamide C
Names used: elastase

Bras, N.F.; Goncalves, R.; Fernandes, P.A.; Mateus, N.; Ramos, M.J.; de Freitas, V. Understanding the binding of procyanidins to pancreatic elastase by experimental and computational methods (2010), Biochemistry, 49, 5097-5108.
Organisms: Sus scrofa
Source tissue: pancreas
Names used: PPE

Herzig, K.; Purhonen, A.; Räsänen, K.; Idziak, J.; Juvonen, P.; Phillps, R.; Walkowiak, J. Fecal pancreatic elastase-1 levels in older individuals without known gastrointestinal diseases or diabetes mellitus (2011), BMC Geriatr., 11, 4-4.
Organisms: Homo sapiens
Expression: down-regulated (fecal elastase-1 concentrations correlates negatively with age and are significantly lower among subjects over 70 years old compared to controls)
Source tissue: feces
Application: medicine (fecal elastase-1 is a good marker of pancreatic exocrine secretion)
Names used: elastase-1

Bras, N.F.; Goncalves, R.; Mateus, N.; Fernandes, P.A.; Ramos, M.J.; de Freitas, V. Inhibition of pancreatic elastase by polyphenolic compounds (2010), J. Agric. Food Chem., 58, 10668-10676.
Organisms: Sus scrofa
Substrates and products: succinyl-L-Ala-L-Ala-L-Ala-4-nitroanilide + H2O -> succinyl-L-Ala-L-Ala-L-Ala + 4-nitroaniline
Inhibitors (-): (2R,2'R,2''R,2'''R,3S,3'S,3''S,3'''S,4S,4'S,4''R)-2,2',2'''-tris(3,4-dihydroxyphenyl)-2''-(4-hydroxyphenyl)-3,3',3'',3''',4,4',4'',4'''-octahydro-2H,2'H,2''H,2'''H-4,8':4',8'':4'',8'''-quaterchromene-3,3',3'',3''',5,5',5'',5''',7,7',7'',7'''-dodecol; (2R,2'R,2''R,3S,3'S,3''S,4S,4'R)-2,2',2''-tris(3,4-dihydroxyphenyl)-3,3',3'',4,4',4''-hexahydro-2H,2'H,2''H-4,8':4',8''-terchromene-3,3',3'',5,5',5'',7,7',7''-nonol; an oligomeric fraction of procyanidins shows about 90% inhibition at 0.2 mM
KM: 2.09 mM for succinyl-L-Ala-L-Ala-L-Ala-4-nitroanilide (in 0.1 M phosphate buffer, pH 7.0 and 37°C)
Names used: PPE

Qamar, A.A.; Burke, S.K.; Lafleur, J.D.; Ding, B.C.; Bland, K.S.; Wong, M.D.; Gustafson, P.N.; Blair, A.T.; Franano, F.N. The ability of serum from alpha 1-antitrypsin-deficient patients to inhibit PRT-201, a recombinant human type I pancreatic elastase (2012), Biotechnol. Appl. Biochem., 59, 22-28.
Organisms: Homo sapiens
Natural substrates and products: Elastin + H2O -> ?
Inhibitors (-): serum from normal volunteers and patients with alpha 1-antitrypsin deficiency completely inactivate PRT-201 elastase activity in vitro
Source tissue: pancreas
Names used: PRT-201 (a recombinant type I pancreatic elastase)

Qasim, M.A.; Wang, L.; Qasim, S.; Lu, S.; Lu, W.; Wynn, R.; Yi, Z.P.; Laskowski, M. Additivity-based design of the strongest possible turkey ovomucoid third domain inhibitors for porcine pancreatic elastase (PPE) and Streptomyces griseus protease B (SGPB) (2013), FEBS Lett., 587, 3021-3026.
Organisms: Sus scrofa
Natural substrates and products: Elastin + H2O -> ?
Substrates and products: succinyl-Ala-Ala-Pro-4-nitroanilide + H2O -> succinyl-Ala-Ala-Pro + 4-nitroaniline
Source tissue: pancreas
Names used: pancreatic elastase; PPE